MNXR105062: HMR 6385

Reaction: UDP-alpha-D-galactose [side 1] + UMP [side 2] = UDP-alpha-D-galactose [side 2] + UMP [side 1]
Mass and charge balanced. Transport between compartments.
Compounds:
- UDP-alpha-D-galactose (MNXM1104754; chebi:66914), C15H22N2O17P2, charge -2, SMILES O=C1C=CN([C@@H]2O[C@H](COP(=O)([O-])OP(=O)([O-])O[C@H]3O[C@H](CO)[C@H](O)[C@H](O)[C@H]3O)[C@@H](O)[C@H]2O)C(=O)N1
- UMP (MNXM1104823; chebi:57865), C9H11N2O9P, charge -2, SMILES O=C1C=CN([C@@H]2O[C@H](COP(=O)([O-])[O-])[C@@H](O)[C@H]2O)C(=O)N1

The same reaction in each source database:
- BiGG HMR_6385 (HMR 6385): UMP C9H11N2O9P [cytosol] + UDPgalactose [endoplasmic reticulum] = UDPgalactose [cytosol] + UMP C9H11N2O9P [endoplasmic reticulum]
- BiGG UDPGALtg (UDP-Gal Golgi transport via CMP antiport): UMP C9H11N2O9P [cytosol] + UDPgalactose [Golgi] = UDPgalactose [cytosol] + UMP C9H11N2O9P [Golgi]
- BiGG UDPGALth (UDP-galactose:UMP antiporter, chloroplast): UMP C9H11N2O9P [cytosol] + UDPgalactose [chloroplast] = UDPgalactose [cytosol] + UMP C9H11N2O9P [chloroplast]
- Rhea 72703: UMP(out) + UDP-alpha-D-galactose(in) = UMP(in) + UDP-alpha-D-galactose(out)
- ModelSEED rxn34414 (UDP-galactose:UMP antiporter, chloroplast; R_UDPGALth; UDP-galactose:UMP antiporter): UDP-galactose [inside] + UMP [outside] = UDP-galactose [outside] + UMP [inside]
- VMH HMR_6385: UDP-D-galactose(2-) [cytosol] + UMP [endoplasmic reticulum] => UMP [cytosol] + UDP-D-galactose(2-) [endoplasmic reticulum]
- VMH UDPGALtg: UDP-D-galactose(2-) [cytosol] + UMP [Golgi] => UDP-D-galactose(2-) [Golgi] + UMP [cytosol]
